MNXR196930: desmethyl-anthrotainine 5-hydroxylase

Reaction: 5-hydroxy-desmethylanthrotainin (MNXM1368221) + NADP(+) (MNXM5) + H2O (WATER) = desmethylanthrotainin (MNXM148215) + H(+) (MNXM1) + O2 (MNXM735438) + NADPH (MNXM738702)
Mass and charge balanced.
Compounds:
- 5-hydroxy-desmethylanthrotainin (MNXM1368221; seedM:cpd35975), C19H14NO10, charge -1, SMILES NC(=O)C1=C([O-])[C@@]2(O)C(=O)C3=C(C=C4C=C(O)C=C(O)C4=C3O)[C@H](O)[C@@]2(O)CC1=O
- NADP(+) (MNXM5; chebi:58349), C21H25N7O17P3, charge -3, SMILES NC(=O)C1=CC=C[N+]([C@@H]2O[C@H](COP(=O)([O-])OP(=O)([O-])OC[C@H]3O[C@@H](N4C=NC5=C4N=CN=C5N)[C@H](OP(=O)([O-])[O-])[C@@H]3O)[C@@H](O)[C@H]2O)=C1
- H2O (WATER; mnx:WATER), H2O, charge 0, SMILES [H]O[H]
- desmethylanthrotainin (MNXM148215; metacycM:CPD-17873), C19H14NO9, charge -1, SMILES NC(=O)C1=C([O-])C[C@]2(O)CC3=CC4=CC(O)=CC(O)=C4C(O)=C3C(=O)[C@]2(O)C1=O
- H(+) (MNXM1; mnx:PROTON), H, charge 1, SMILES [H+]
- O2 (MNXM735438; chebi:15379), O2, charge 0, SMILES O=O
- NADPH (MNXM738702; chebi:57783), C21H26N7O17P3, charge -4, SMILES NC(=O)C1=CN([C@@H]2O[C@H](COP(=O)([O-])OP(=O)([O-])OC[C@H]3O[C@@H](N4C=NC5=C4N=CN=C5N)[C@H](OP(=O)([O-])[O-])[C@@H]3O)[C@@H](O)[C@H]2O)C=CC1

The same reaction in each source database:
- ModelSEED rxn46789 (desmethyl-anthrotainine 5-hydroxylase): NADPH + O2 + H+ + desmethylanthrotainin = H2O + NADP + 5-hydroxy-desmethylanthrotainin
